Relations of Homo sapiens MRGPRG-AS1 in Comparative Toxicogenomics Database, through Pathway Commons

MRGPRG-AS1 is affected by Zinc deficiency [PMID 19071009]; benzo[a]pyrene [PMID 27901495]; valproic acid [PMID 29154799].